Pathway figure: Schematic showing the activation of complement by the alternative pathway
Paper: Role of Factor H and Related Proteins in Regulating Complement Activation in the Macula, and Relevance to Age-Related Macular Degeneration. Simon J. Clark, et al. J Clin Med. 2015 Jan;4(1):18-31. PMC4340553, F2
Possible Homo sapiens genes, matched automatically to the figure's text: C6, C8A, C7, C8B, C3, FH, C8G, C5, C9

Caption: Schematic showing the activation of complement by the alternative pathway. The alternative pathway of complement is constituently active where the protein C3b becomes deposited on all surfaces. (A) In the absence of host regulatory proteins, complement factor B (FB) binds the deposited C3b forming a complex that is susceptible to the proteolytic cleavage by factor D (FD). The cleavage of FB bound to C3b creates an active C3 convertase capable of cleaving C3 into C3b; the C3 convertase is stabilized by the binding of factor P (FP, also known as properdin). This is the start of the amplification loop of complement that leads to a rapid and uncontrolled deposition of C3b onto the surface (opsonisation), labeling it for uptake by phagocytosis, accompanied by the release of the potent anaphylatoxin, C3a. This amplification loop feeds into the terminal pathway of complement; (B) where the formation of the C5 convertase releases another anaphylatoxin, C5a, and eventually leads to the formation of the membrane attack complex (MAC) that is inserted into the membranes of cells causing lysis and death; (C) Complement factor H (FH) derived from the blood, or locally in the eye following secretion by the RPE, is recruited to host surfaces through interactions with polyanions (charged sugar molecules). FH can compete off FB from deposited C3b preventing the formation of the C3 convertase. Furthermore, FH acts as a co-factor for factor I (FI) that can cleave C3b into inactive C3b (iC3b). Inactive C3b is unable to bind FB to form a new C3 convertase and cannot therefore stimulate a runaway amplification loop.
